Subunit: NAGA
Organism: Homo sapiens

Complexes listed under this subunit:
1. NAGA x2 [PDB; PDB:4do5, PDB:4do6, PDB:3h55, PDB:3h54, PDB:3h53, PDB:3igu, PDB:4do4]